Biochemical relationships between the CDP-choline pathway of PtdCho synthesis, the degradation of PtdCho, and general phospholipid metabolism in mammals
Phosphatidylcholine and the CDP-Choline Cycle. Paolo Fagone, et al. Biochim Biophys Acta. ;1831(3):523-532. PMC3562404, F2

Biochemical relationships between the CDP-choline pathway of PtdCho synthesis, the degradation of PtdCho, and general phospholipid metabolism in mammals. Choline uptake is mediated by the organic cation transporters (OCTs) which rely on facilitated diffusion governed by the choline concentration gradient and the electrical potential across the membrane. Active transport of choline is mediated by the choline transporter-like proteins (CTLs) that are energized by adenosine triphosphate (ATP) hydrolysis. The high-affinity choline transporters (CHTs) are Na+-dependent and require ATP hydrolysis. Intracellular choline can be acted upon by three different enzymes: the choline dehydrogenase (CHDH), choline acetyltransferase (CAT) and choline kinase (CK). CHDH is localized inside the mitochondria and oxidizes choline to betaine aldehyde, with oxygen being the final electron acceptor. The betaine aldehyde is oxidized to betaine by the betaine aldehyde dehydrogenase (BADH) in concert with the conversion of oxidized nicotinamide adenine nucleotide (NAD+) into the reduced nicotinamide adenine nucleotide (NADH). Choline acetylation is catalyzed by the choline acetyltransferase (CAT) that transfers the acetyl group from acetyl-coenzyme A (AcCoA) to choline, yielding free coenzyme A (CoA) and acetylcholine. CK catalyzes the esterification of the choline hydroxyl group with the γ-phosphate of the ATP to produce phosphocholine (P-choline) plus adenosine diphosphate (ADP). The phosphocholine cytidylyltransferase (CCT) uses cytidine triphosphate (CTP) to convert P-choline into CDP-choline, with the release of pyrophosphate (PPi). The CDP-choline is esterified with diacylglycerol (DAG) by the cholinephosphotransferase (CPT) or the choline/ethanolaminephosphotransferase (CEPT) to produce 1,2-diacyl-glycerophosphocholine (PtdCho) and cytidine monophosphate (CMP). The Legionella pneumophila-encoded AnkX(Lp) can hijack CDP-choline to esterify a serine hydroxyl group of Rab1 protein. PtdCho can be hydrolyzed into choline and phosphatidic acid (PtdOH) by phospholipase D (PLD); in turn, PtdOH can be hydrolyzed into DAG and Pi. PtdCho can also be hydrolyzed into DAG and P-choline by phospholipase C (PLC). Neuropathy target esterase (NTE) hydrolyzes the two acyl chains (FA) of PtdCho to yield glycerophosphocholine (GroPCho), which can then be further hydrolyzed into glycerophosphate (GroP) and choline by the glycerophosphodiesterase (GPD). Phosphatidylserine synthase 1 (PSS1) catalyzes a base-exchange reaction with PtdCho substituting the choline group with serine (Ser) to produce phosphatidylserine (PtdSer). The sphingomyeline synthase (SMS) substitutes DAG for ceramide (Cer) to yield sphingomyelin (Sph). Sph can be hydrolyzed into P-choline and Cer by sphingomyelinase (SMase). Phospholipases A (PLA) can degrade PtdCho to yield lysophosphatidylcholine (lyso-PtdCho) and further hydrolysis of lyso-PtdCho yields GroPCho. The free hydroxyl group in lyso-PtdCho can be esterified by the acylglycerophosphate acyltransferase (AGPAT) using acylCoA as the donor of the acyl-group to yield PtdCho.

Possible Homo sapiens genes, matched automatically to the figure's text: CHDH, CAT, NHS, SMS
